A compound

Properties:
  Formula: C26H23F2NO4
  Exact mass: 451.1595
  Mol weight: 451.4619

Classification:
  Pesticides > Pesticides > Insecticides > Pyrethroid insecticides

Name of this compound: Flucythrinate
KEGG compound C14524

Cross-references:
  CAS: 70124-77-5
  PubChem: 17395524
  ChEBI: 34763
  NIKKAJI: J73.247H
